MNXR144361: glucose-1,6-bisphosphate synthase

Reaction: alpha-D-mannose 1-phosphate + Glyceric acid 1,3-biphosphate = 5 H(+) + (2R)-3-phosphoglycerate + alpha-D-mannose 1,6-bisphosphate
Mass and charge balanced.
Compounds:
- alpha-D-mannose 1-phosphate (MNXM1106057; chebi:58409), C6H11O9P, charge -2, SMILES O=P([O-])([O-])O[C@H]1O[C@H](CO)[C@@H](O)[C@H](O)[C@@H]1O
- Glyceric acid 1,3-biphosphate (MNXM1364465; chebi:89363), C3H8O10P2, charge 0, SMILES O=C(OP(=O)(O)O)C(O)COP(=O)(O)O
- H(+) (MNXM1; mnx:PROTON), H, charge 1, SMILES [H+]
- (2R)-3-phosphoglycerate (MNXM727604; chebi:58272), C3H4O7P, charge -3, SMILES O=C([O-])[C@H](O)COP(=O)([O-])[O-]
- alpha-D-mannose 1,6-bisphosphate (MNXM737034; chebi:190127), C6H10O12P2, charge -4, SMILES O=P([O-])([O-])OC[C@H]1O[C@H](OP(=O)([O-])[O-])[C@@H](O)[C@@H](O)[C@@H]1O
EC numbers: 2.7.1.106 (glucose-1,6-bisphosphate synthase)

The same reaction in each source database:
- SABIO-RK 12068: Glycerate 1,3-bisphosphate + D-Mannose 1-phosphate = Glycerate 3-phosphate + D-Mannose 1,6-bisphosphate
